Target: IMPACT
Organism: Homo sapiens
Identifier: Q9P2X3
Protein name: Protein IMPACT

Regulation collected from pathway and interaction resources:
- FOXP3 (Forkhead box protein P3) regulates transcription of IMPACT [HTRIdb; PMID 20554955]
- MYC (Myc proto-oncogene protein) represses transcription of IMPACT [TFactS; PMID 11085504]

Intercellular roles and location: intracellular